Reaction: H+ + NADPH + O2 + Phytanate <-> H2O + NADP+ + Hydroxylated phytanate (SABIO-RK)

Bacillus subtilis: unspecific monooxygenase (EC 1.14.14.1), cypB (O08336). Source: Expression, purification, and characterization of Bacillus subtilis cytochromes P450 CYP102A2 and CYP102A3: flavocytochrome homologues of P450 BM3 from Bacillus megaterium (PMID 15122913).
  H+ + O2 + Phytanate + NADPH => Hydroxylated phytanate + H2O + NADP+; rate law Michaelis-Menten; recombinant; pH 7.4, 30 °C; concentration(Phytanate) 0 to 0.001 M, concentration(NADPH) 0.0002 M, kcat 13.23 ± 1.247 s^-1, concentration(unknown compound) 1e-08 to 1e-07 M, Kd(Phytanate) 0.0001 ± 1.46e-05 M, Km(Phytanate) 2.87e-05 ± 6e-06 M
Bacillus subtilis: unspecific monooxygenase (EC 1.14.14.1), cypD (O08394). Source: Expression, purification, and characterization of Bacillus subtilis cytochromes P450 CYP102A2 and CYP102A3: flavocytochrome homologues of P450 BM3 from Bacillus megaterium (PMID 15122913).
  H+ + O2 + Phytanate + NADPH => Hydroxylated phytanate + NADP+ + H2O; rate law Michaelis-Menten; recombinant; pH 7.4, 30 °C; concentration(NADPH) 0.0002 M, concentration(unknown compound) 1e-08 to 1e-07 M, concentration(Phytanate) 0 to 0.001 M, kcat 90.5 ± 30.17 s^-1, Km(Phytanate) 0.00015 ± 3.76e-05 M, Kd(Phytanate) 0.000121 ± 2.1e-05 M